Short-chain fatty acid metabolism in Haemophilus influenzae (strain ATCC 51907 / DSM 11121 / KW20 / Rd)

Class: Lipid metabolism

Member: Acetate CoA-transferase subunit beta, gene atoA (HI_0773), UniProt P44874, EC 2.8.3.8
  an acyl-CoA + acetate = a carboxylate + acetyl-CoA [RHEA:13381]
  acetoacetate + acetyl-CoA = acetoacetyl-CoA + acetate [RHEA:27806]
  Evidence for the pathway: by similarity
Member: Acetate CoA-transferase subunit alpha, gene atoD (HI_0774), UniProt P44875, EC 2.8.3.8
  an acyl-CoA + acetate = a carboxylate + acetyl-CoA [RHEA:13381]
  acetoacetate + acetyl-CoA = acetoacetyl-CoA + acetate [RHEA:27806]
  Evidence for the pathway: by similarity
